Pathway: L-tryptophan biosynthesis
Organism: Myxococcus xanthus (strain DK1622)

Class: Amino-acid biosynthesis

Sub-pathway: L-tryptophan from chorismate
Step 2 of 5: Anthranilate phosphoribosyltransferase, gene trpD (MXAN_6062), UniProt Q1CZH6, EC 2.4.2.18
  N-(5-phospho-beta-D-ribosyl)anthranilate + diphosphate = 5-phospho-alpha-D-ribose 1-diphosphate + anthranilate [RHEA:11768]
  Cofactors: Mg(2+)
  Evidence for the pathway: by sequence model
Step 3 of 5: N-(5'-phosphoribosyl)anthranilate isomerase, gene trpF (MXAN_6064), UniProt Q1CZH4, EC 5.3.1.24
  N-(5-phospho-beta-D-ribosyl)anthranilate = 1-(2-carboxyphenylamino)-1-deoxy-D-ribulose 5-phosphate [RHEA:21540]
  Evidence for the pathway: by sequence model
